iDPM21RW: Model of Dolosigranulum pigrum 83VPs KB5 (BioModels MODEL2012220003): Exchange and demand reactions
Organism: Dolosigranulum pigrum
202 reactions.

Boundary reactions, extracellular space, leaves the system: (S)-Propane-1,2-diol; 1,4-alpha-D-glucan; 2',3'-Cyclic AMP; 2',3'-Cyclic CMP; 2',3'-Cyclic GMP; 2',3'-Cyclic UMP; H+; Bicarbonate; 2 Hydroxymethyl phenol; 2-Phosphoglycolate; 3'-AMP; 3'-cmp; 3'-GMP; L-alanine-D-glutamate-meso-2,6-diaminoheptanedioate; 3'-UMP; Dextrin; L-Arabinose; Acetaldehyde; N-Acetyl-D-glucosamine; Choline; N-Acetyl-D-mannosamine; R Acetoin; Adenosine; Ammonium; L-Malate; D-Alanyl-D-alanine; D-Alanine; L-Glutamine; Cys-Gly; Maltose; Maltotriose; Starch n=1200 repeat units (300 repeat units amylose, 900 repeat units amylopectin, corresponds to potatoe starch); N-Acetyl-D-glucosamine(anhydrous)N-Acetylmuramic acid; Fe3+; Arbutin; L-Aspartate; Arsenite; Arsenate; Cellobiose; Methanol; Alpha Methyl D glucoside; Beta Methylglucoside; Butyrate (n-C4:0); Benzoate; Cellulose (n=6 repeating units); Choline sulfate; Formate; Cold adapted KDO(2)-lipid (A); L-Carnitine; Cytidine; D-Lactate; Dimethyl sulfide; Dimethyl sulfoxide; Deoxyribose; D-Serine; Phosphoethanolamine KDO(2)-lipid (A); Ethanolamine; Formaldehyde; Enterochelin; Fe-enterobactin; D-Fructose; Sn-Glycero-3-phosphocholine; Sn-Glycero-3-phospho-1-inositol; Glycerophosphoserine; D-Galactose; Galactitol; D-Glucosamine; Reduced glutathione; D-Gluconate; D-Glucuronate; Glycerol 3-phosphate; Glycine betaine; Glycolate; Guanosine; Oxidized glutathione; Hydrogen peroxide; Guanine; Hydrogen sulfide; Protoheme; 4-Hydroxyphenylacetate; Hydroquinone; Hypoxanthine; Taurine; Myo-Inositol; KDO(2)-lipid IV(A); Lactose; L-Cysteate; KDO(2)-lipid (A); L-Lactate; Laminaribiose; Laminarin (n=30 repeat units, beta -1,3 glc); Maltoheptaose; Maltohexaose; Maltopentaose; Maltotetraose; D-Mannose; Mannobiose (beta-1,4); 2(alpha-D-Mannosyl)-D-glycerate; Two linked disacharide pentapeptide murein units (uncrosslinked, middle of chain); Two disacharide linked murein units, pentapeptide crosslinked tetrapeptide (A2pm->D-ala) (middle of chain); Two disacharide linked murein units, pentapeptide corsslinked tripeptide (A2pm->A2pm) (middle of chain); Three linked disacharide pentapeptide murein units (uncrosslinked, middle of chain); Three disacharide linked murein units (pentapeptide crosslinked tetrapeptide (A2pm->D-ala) tetrapeptide corsslinked tetrapeptide (A2pm->D-ala)) (middle of chain); Two disacharide linked murein units, tetrapeptide corsslinked tetrapeptide (A2pm->D-ala) (middle of chain); Three disacharide linked murein units (tetrapeptide crosslinked tetrapeptide (A2pm->D-ala) & tetrapeptide corsslinked tetrapeptide (A2pm->D-ala)) (middle of chain); Two linked disacharide pentapeptide and tetrapeptide murein units (uncrosslinked, middle of chain); Two linked disacharide tetrapeptide murein units (uncrosslinked, middle of chain); Two linked disacharide tetrapeptide and tripeptide murein units (uncrosslinked, middle of chain); Two linked disacharide pentapeptide and tripeptide murein units (uncrosslinked, middle of chain); L Methionine S oxide; L methionine R oxide; D-Mannitol; Undecaprenyl-diphospho-N-acetylmuramoyl-(N-acetylglucosamine)-L-ala-D-glu-meso-2,6-diaminopimeloyl-D-ala-D-ala; Undecaprenyl diphosphate; Methanesulfonate; Nitrous oxide; NMN; Nitrite; Nitrate; Uridine; Phenylacetic acid; Phthiocerol dimycocerosate A (Mtb); Phosphoenolpyruvate; Putrescine; Pullulan (n=1200 repeat units, alpha-1,4 and alph-1,6 bounds); Raffinose; Spermidine; D-Ribose; L-Rhamnose; Salmochelin-S4-Fe-III; Salmochelin-S4; Salicin; D-Sorbitol; Shikimate; Sulfite; Sulfur; Sucrose; Tetrathionate; Trehalose; Thiosulfate; Uracil; Xanthine; D-Xylose; Boric Acid; 2,2-Bipyridine; Melibiose; L-Tyrosine.
Boundary reactions, extracellular space, both ways: D-Glucose; H2O; L-Leucine; 4-Aminobenzoate; L-Alanine; Chloride; Phosphate; Riboflavin; Glycine; L-Threonine; L-Arginine; L-Lysine; Ornithine; Potassium; L-Proline; Calcium; Magnesium; Mn2+; Co2+; Zinc; Succinate; CO2; Cu2+; O2; L-Glutamate; Fe2+; Fumarate; L-Histidine; L-Isoleucine; L-Methionine; Pyruvate; Sulfate; L-Tryptophan; L-Valine; Thiamin; L-Cysteine; L-Phenylalanine; L-Serine; Citrate; Maleate; Urea; Sodium; Nickel; Molybdate; Adenosylcobalamin; Biotin; Nicotinate; (R)-Pantothenate; Pyridoxamine; Meso-2,6-Diaminoheptanedioate.
Boundary reactions, cytosol, both ways: 5'-deoxyribose; Aminoacetaldehyde; 4-hydroxy-5-methyl-3(2H)-furanone; Lipoate (protein bound).
Boundary reactions, cytosol, enters the system: Menaquinol 8.